MNXR179027: TRANS-RXNAVI-27596.ce.brachyexp.CPD0-1050_CPD0-1050

Reaction: PMF (MNXM01) [side 1] + octyl alpha-D-mannopyranoside (MNXM65379) [side 2] = PMF (MNXM01) [side 2] + octyl alpha-D-mannopyranoside (MNXM65379) [side 1]
Mass and charge balanced. Transport between compartments.

The same reaction in each source database:
- ModelSEED rxn29842 (TRANS-RXNAVI-27596.ce.brachyexp.CPD0-1050_CPD0-1050): H+ [inside] + Manp-alpha-octyl [outside] = H+ [outside] + Manp-alpha-octyl [inside]
